Pathway figure: Systems biology predicts that fibrosis in tuberculous granulomas may arise through macrophage-to-myofibroblast transformation
Paper: Systems biology predicts that fibrosis in tuberculous granulomas may arise through macrophage-to-myofibroblast transformation. Stephanie Evans, et al. PLoS Comput Biol. 2020 Dec;16(12):e1008520. PMC7793262, F2
Text mining of the figure suggests these Homo sapiens genes: IL10, IFNG, STAT1, STAT3
Text mining of the figure suggests these Mus musculus genes: Il10, Ifng, Stat1, Stat3

Caption: A: Representation of signaling pathways for regulatory macrophages and classification of signals as M1 (inflammatory) or M2 (anti-inflammatory). Every time a macrophage receives a signal on the specific pathway a counter is incremented representing the total stimulation level (e.g. stat1Counter). B: Schematic diagram of criteria for macrophage to myofibroblast transformation (MMT) that were implemented in GranSim following, namely that resting macrophages that have STAT1 and STAT3 signals and are not exposed to Mtb.
